Regulon: DasR regulon
Species: Rhodococcus erythropolis PR4
Database: RegPrecise 3
Biological process: N-acetylglucosamine utilization
Effector: Glucosamine-6-phosphate
Regulator family: GntR/Others
Regulator locus tag: RER_39640
Regulog: DasR - Nocardiaceae
Regulator type: Transcription factor
Regulation mode: repressor
Size: 8 genes in 2 operons
Method: comparative genomics reconstruction; positions are relative to the first gene's start codon

Regulated operons:
- nagE-ptsH-ptsI-nagA-nagB-cutC. Site: ACTGGTTATGACCGGA at -188 (score 5.9). Genes: nagE (RER_39610): PTS system, N-acetylglucosamine-specific IIB component (EC 2.7.1.69) / PTS system, N-acetylglucosamine-specific IIC component (EC 2.7.1.69); ptsH (RER_39600): Phosphotransferase system, phosphocarrier protein HPr; ptsI (RER_39590): Phosphoenolpyruvate-protein phosphotransferase of PTS system (EC 2.7.3.9); nagA (RER_39580): N-acetylglucosamine-6-phosphate deacetylase (EC 3.5.1.25); nagB (RER_39570): Glucosamine-6-phosphate deaminase (EC 3.5.99.6); cutC (RER_39560): Cytoplasmic copper homeostasis protein cutC.
- nagE_B-nagE_A. Site: TCCGGTCATAACCAGT at -155 (score 5.9). Genes: nagE_B (RER_39620): PTS system, N-acetylglucosamine-specific IIB component; nagE_A (RER_39630): PTS system, N-acetylglucosamine-specific IIA component (EC 2.7.1.69).
